PYCR1: innate immunity interactions
Curated in InnateDB. Organism: Homo sapiens.

- BMI1 interacts with PYCR1 (physical association). coimmunoprecipitation, epithelial cell, prostate gland, PMID 24457600; affinity chromatography technology, PMID 24457600
- RNF2 interacts with PYCR1 (physical association). anti bait coimmunoprecipitation, epithelial cell, prostate gland, PMID 24457600; affinity chromatography technology, PMID 24457600
- SUZ12 interacts with PYCR1 (physical association). anti bait coimmunoprecipitation, epithelial cell, prostate gland, PMID 24457600; affinity chromatography technology, PMID 24457600